CYP19A1 (aromatase) gain-of-function variant
KEGG variant 1588v2, Homo sapiens
Type: Gain of function
Gene: CYP19A1  cytochrome P450 family 19 subfamily A member 1

Variations
mutations; OmimVar: 107910

Networks
Steroid hormone biosynthesis (nt06019)

Diseases
Aromatase excess syndrome (H00794)

References
Fukami M and Ogata T. Congenital disorders of estrogen biosynthesis and action. Best Pract Res Clin Endocrinol Metab 36:101580 (2022) doi:10.1016/j.beem.2021.101580
